Ortholog: recombination-promoting nuclease RpnC
KEGG ortholog K24088
Symbol: rpnC
EC: 3.1.21.-

## Genes in model organisms
* Escherichia coli K-12 MG1655: rpnC
